S-adenosylmethioninamine biosynthesis in Bacillus cereus (strain ZK / E33L)

Class: Amine and polyamine biosynthesis

Sub-pathway: S-adenosylmethioninamine from S-adenosyl-L-methionine
Step 1 of 1: S-adenosylmethionine decarboxylase proenzyme 1, gene speH1 (BCE33L4323), UniProt Q633L5, EC 4.1.1.50
  S-adenosyl-L-methionine + H(+) = S-adenosyl 3-(methylsulfanyl)propylamine + CO2 [RHEA:15981]
  Cofactors: pyruvate
  Evidence for the pathway: by sequence model
Step 1 of 1: S-adenosylmethionine decarboxylase proenzyme 2, gene speH2 (BCE33L4906), UniProt Q631E1, EC 4.1.1.50
  S-adenosyl-L-methionine + H(+) = S-adenosyl 3-(methylsulfanyl)propylamine + CO2 [RHEA:15981]
  Cofactors: pyruvate
  Evidence for the pathway: by sequence model
